Divarasib
KEGG drug group DG03271

[Members]
  D12639  Divarasib (USAN/INN)
  D12640  Divarasib adipate (USAN)
